Organism: Homo sapiens

Steps, following the curated links (steps without a link are placed after those that make their inputs):

Reaction 1: PCMT1 transfers CH3 from AdoMet to isoAsp to form MetAsp
isoAsp + SAM => SAH + MetAsp
Compartment: cytosol
Catalysed by: PCMT1, protein-L-isoaspartate (D-aspartate) O-methyltransferase activity (EC 2.1.1.77)
Protein-L-isoaspartate (D-aspartate) O-methyltransferase (PCMT1, PIMT EC 2.1.1.77) transfers the methyl group from S-adenosyl-L-methionine (AdoMet) to the alpha side-chain carboxyl group of L-isoaspartyl and D-aspartatyl amino acids (Murray & Clarke 1986, Johnson et al. 1987, Galletti et al. 1988, Lowenson & Clarke 1992, The resulting methyl ester (MetAsp) undergoes spontaneous transformation to L-succinimide, which spontaneously hydrolyses to generates L-aspartyl residues or L-isoaspartyl residues. This repair process helps to maintain overall protein integrity. When PCMT1 is not present in cells, the abnormal aspartyl residues accumulate. Pcmt1 knockout mice exhibit fatal progressive epilepsy (Yamamoto et al. 1998).
Where:
  isoAsp = L-beta-isoaspartate residue
  SAM = S-adenosyl-L-methionine zwitterion
  SAH = S-adenosyl-L-homocysteine zwitterion
  MetAsp = N-methyl-D-aspartic acid
Evidence (PubMed): 3624258, 3365422, 1556110, 3571226, 9482793, 7592526, 3941079

Reaction 2: MetAsp transforms to L-Asp,isoAsp
2 MetAsp => L-Asp,isoAsp
Compartment: cytosol
The methyl ester produced by the action of PCMT1 on L-isoaspartyl and D-aspartatyl amino acids subsequently undergoes spontaneous transformation to L-succinimide, which further spontaneously hydrolyses to generates L-aspartyl residues or L-isoaspartyl residues (Murray & Clarke 1986, Johnson et al. 1987, Galletti et al. 1988, Lowenson & Clarke 1992). This repair process helps to maintain overall protein integrity. When PCMT1 is not present in cells, the abnormal aspartyl residues accumulate. Pcmt1 knockout mice exhibit fatal progressive epilepsy (Yamamoto et al. 1998).
Where:
  L-Asp,isoAsp = any of L-Asp, isoAsp
  L-Asp = L-aspartate(1-)
Evidence (PubMed): 3440704, 3365422, 1556110, 1649998, 3571226, 9482793, 6088513, 3941079, 6469980

Reaction 3: Methionine is oxidised to methionine sulfoxide
2 L-methionine + 2 H2O2 => MetO + 2 H2O
Compartment: cytosol
Methionine can be oxidised by naturally-occurring reactive oxygen species (ROS) such as hydrogen peroxide (H2O2) to form methionine sulfoxide (MetO), and by further oxidation to a methyl sulfone derivative (MetOO). Oxidation of methionine results in a mixture of the diastereomers methionine-(S)-S-oxide and methionine-(R)-S-oxide (Lavine 1947, Kim et al. 2014).
Where:
  L-methionine = L-methionine zwitterion
  MetO = any of S-MetO, R-MetO
  S-MetO = L-methionine (S)-S-oxide
  R-MetO = L-methionine (R)-S-oxide
Evidence (PubMed): 20259080, 23648414
Leads to: step 5, step 6, step 4

Reaction 4: MRSBs reduce L-methyl-(R)-S-oxide to L-methionine
TXN + R-MetO => 2xHC-TXN + L-methionine
Compartment: cytosol
Catalysed by: MSRBs, peptide-methionine (R)-S-oxide reductase activity (EC 1.8.4.12)
Methionine Sulfoxide Reductase B (MSRBs) are able to reduce methyl-(R)-S-oxide to methionine (Grimaud et al. 2001). They are specific for the reduction of protein-based methyl-(R)-S-oxide, reducing free methyl-(R)-S-oxide with very low efficiency (Lee et al. 2009). Mammals have at least 3 MSRB genes (Kryukov et al. 1999, Huang et al. 1999, Jung et al. 2002, Kim & Gladyshev 2004). They are ubiquitously expressed, no clear substrate specificities are known, all three contain a zinc atom and can use thioredoxin as an in vivo reducing agent (Kim & Gladyshev 2007).
Where:
  2xHC-TXN: with L-cystine (cross-link) at 32
  MSRBs = any of MSRB1, MSRB2, MSRB3
Evidence (PubMed): 10375640, 12220640, 15249228, 11677230, 17922679, 10567350, 19406207

Reaction 5: MSRA reduces L-methyl-(S)-S-oxide to L-Methionine
TXN + S-MetO => 2xHC-TXN + L-methionine
Compartment: cytosol
Catalysed by: MSRA, peptide-methionine (S)-S-oxide reductase activity (EC 1.8.4.11)
Methionine Sulfoxide Reductase A (MSRA) is a peptide-methionine-(S)-S-oxide reductase (1.8.4.11.) (Kim & Gladyshev 2007, Sreekumar et al. 2011) that can reduce both free and protein-based methionine-(S)-S-oxide (Brot et al. 1981, Boschi-Muller et al. 2008). It has been implicated in processes ranging from protection of cells against oxidative damage to the maintenance of cellular homeostasis, prevention of disease and extension of longevity (Kim & Gladyshev 2007, Brennan & Kantorow 2009). MRSA has little or no target specificity and is therefore likely to act on surface-exposed methionine sulphoxide residues of many proteins (Weissbach et al. 2002, Kantorow et al. 2012).
Evidence (PubMed): 7017726, 11795868, 20888813, 18588875, 10452521, 17922679, 21909460, 18302927

Reaction 6: Methionine sulfoxide is oxidised to methionine sulfone
MetO + H2O2 => 2 H2O + 2 MetOO
Compartment: cytosol
The major oxidation product of protein-bound methionine is methionine sulfoxide. This can be further oxidised to methionine sulfone (Nielsen et al. 1985).
Where:
  MetOO = L-methionine sulfone
Evidence (PubMed): 3933547

Reaction 7: Formation of isoAsp
L-Arg,L-Asn => L-Asp,isoAsp
Compartment: cytosol
Beta-linked isoaspartyl (isoAsp) peptide bonds can arise spontaneously via succinimide-linked deamidation of asparagine (Asn) or dehydration of aspartate (Asp). The peptide bond becomes linked through the beta-carboxyl group of the Asp or Asn side-chain, leaving the alpha-carboxyl group of the original peptide bond free. The symmetry of the resulting succinimide intermediate leads to two possible products, either aspartate or isoaspartate, which is an atypical beta-amino acid. The mechanism favours approximately 7:3 the 'iso' form (Bornstein & Balian 1977, Aswad 1984, Murray & Clarke 1984, Di Donato et al. 1986). Formation of the succinimidyl intermediate and its cleavage occur spontaneously. The propensity to form isoaspartyl linkages depends on the residues flanking the asparaginyl site, with small resdiues such as Gly favouring linkage formation, as well as on the local conformation and flexibility of the polypeptide chain (Clarke 1987, Galletti et al. 1989).
These reactions are a significant source of protein damage under physiological conditions and represent both a mechanism that can usefully determine the lifetime of a protein (Robinson et al. 1970) and a component of the pathological process of ageing (Clarke 2003).
Where:
  L-Arg,L-Asn = any of L-Arg, L-Asn
  L-Arg = L-argininium(1+)
  L-Asn = L-asparagine zwitterion
Evidence (PubMed): 927171, 3440704, 3828285, 12726775, 2789201, 6088513, 5269237, 6469980

Participating genes (6): MSRA, MSRB1, MSRB2, MSRB3, PCMT1, TXN

These steps make up the pathway: Protein repair
Reactome R-HSA-5676934; GO: protein repair (GO:0030091)

Parent pathway: Metabolism of proteins

Reactive oxygen species (ROS) such as H2O2, superoxide anions and hydroxyl radicals interact with molecules in the cell causing damage that impairs cellular functions. Although cells have mechanisms to destroy ROS and repair the damage caused by ROS, it is considered to be a major factor in age-related diseases and the ageing process (Zhang & Weissbach 2008, Kim et al. 2014). ROS-scavenging systems include enzymes such as peroxiredoxins, superoxide dismutases, catalases and glutathione peroxidases exist to minimise the potential damage.
ROS reactions can also cause specific modifications to amino acid side chains that result in structural changes to proteins/enzymes. Methionine (Met) and cysteine (Cys) can be oxidised by ROS to sulfoxide and further oxidised to sulfone derivatives. Both free Met and protein-based Met are readily oxidized to form methionine sulphoxide (MetO) (Brot & Weissbach 1991). Many proteins have been demonstrated to undergo such oxidation and as a consequence have altered function (Levine et al. 2000). Sulphoxide formation can be reversed by the action of the methionine sulphoxide reductase system (MSR) which catalyses the reduction of MetO to Met (Brot et al. 1981). This repair uses one ROS equivalent, so MSR proteins can act as catalytic antioxidants, removing ROS (Levine et al. 1996). Methionine oxidation results in a mixture of methionine (S)-S- and (R)-S-oxides of methionine, diastereomers which are reduced by MSRA and MSRB, respectively. MSRA can reduce both free and protein-based methionine-(S)-S-oxide, whereas MSRB is specific for protein-based methionine-(R)-S-oxide. Mammals typically have only one gene encoding MSRA, but at least three genes encoding MSRBs (Hansel et al. 2005). Although structurally distinct, MRSA and MRSB share a common three-step catalytic mechanism. In the first step, the MSR catalytic cysteine residue interacts with the MetO substrate, which leads to product release and formation of the sulfenic acid. In the second step, an intramolecular disulfide bridge is formed between the catalytic cysteine and the regenerating cysteine. In the final step, the disulfide bridge is reduced by an electron donor, the NADPH-dependent thioredoxin/TR system, leading to the regeneration of the MSR active site (Boschi-Muller et al. 2008).
Beta-linked isoaspartyl (isoAsp) peptide bonds can arise spontaneously via succinimide-linked deamidation of asparagine (Asn) or dehydration of aspartate (Asp). Protein-L-isoaspartate (D-aspartate) O-methyltransferase (PCMT1, PIMT EC 2.1.1.77) transfers the methyl group from S-adenosyl-L-methionine (AdoMet) to the alpha side-chain carboxyl group of L-isoaspartyl and D-aspartatyl amino acids. The resulting methyl ester undergoes spontaneous transformation to L-succinimide, which spontaneously hydrolyses to generates L-aspartyl residues or L-isoaspartyl residues (Knorre et al. 2009). This repair process helps to maintain overall protein integrity.
Evidence (PubMed): 18557976, 1910456, 11327324, 7017726, 8986759, 15680232, 23648414, 18302927, 22649613